# Amine oxidase [flavin-containing] A (gene MAOA, UniProt P21398, BMDBP00890)

Organism: Bos taurus
Type: enzyme
EC: 1.4.3.21, 1.4.3.4
General function: Amino acid transport and metabolism
Specific function: Catalyzes the oxidative deamination of biogenic and xenobiotic amines and has important functions in the metabolism of neuroactive and vasoactive amines in the central nervous system and peripheral tissues. MAOA preferentially oxidizes biogenic amines such as 5-hydroxytryptamine (5-HT), norepinephrine and epinephrine.

## Reactions
1-Methylhistamine + Water + Oxygen => Methylimidazole acetaldehyde + Ammonia + Hydrogen peroxide
Norepinephrine + Water + Oxygen => 3,4-Dihydroxymandelaldehyde + Ammonia + Hydrogen peroxide
Epinephrine + Water + Oxygen => 3,4-Dihydroxymandelaldehyde + Methylamine + Hydrogen peroxide
Normetanephrine + Water + Oxygen => 3-Methoxy-4-hydroxyphenylglycolaldehyde + Ammonia + Hydrogen peroxide
Metanephrine + Water + Oxygen => 3-Methoxy-4-hydroxyphenylglycolaldehyde + Ammonia + Hydrogen peroxide
Dopamine + Water + Oxygen => 3,4-Dihydroxyphenylacetaldehyde + Ammonia + Hydrogen peroxide
3-Methoxytyramine + Water + Oxygen => Homovanillin + Hydrogen peroxide + Ammonia
Aminoacetone + Oxygen + Water => Ammonia + Hydrogen peroxide + Pyruvaldehyde

## Associated metabolites
FAD